Ligand: compound 6e [PMID: 32747425]
Type: synthetic organic

Targets:
CoV 3C-like (main) protease (inhibitor, inhibition; pIC50 6.8; sars-cov-2; PMID 32747425)
CoV 3C-like (main) protease (inhibitor, inhibition; pIC50 6.1; sars-cov; PMID 32747425)